Organism: Homo sapiens

Steps in order:

Step 1: PTGS2 dimer oxidises EPA to PGH3
In the absence of aspirin, dimeric cyclooxygenase 2 (PTGS2 dimer aka COX2) located on the ER membrane can mediate the oxidation of eicosapentaenoic acid (EPA) to prostaglandin D3 (PGD3) in activated macrophages (Serhan et al. 2002, Groeger et al. 2010, Wada et al. 2007). It is likely that EPA-derived oxo-derivatives are formed in the same way as demonstrated by Fitzpatrick et al. (Fitzpatrick et al. 1983, Shibata et al. 2002). EPA supplementation to mice resulted in enhanced endogenous production of 15-deoxy-PGJ3 (15d-PGJ3), the final deoxy-product of EPA (Lefils-Lacourtablaise et al. 2013).
Reaction: EPA + O2 → PGH3
Compartment: cytosol
Catalyst: PTGS2 dimer [endoplasmic reticulum membrane], oxidoreductase activity, acting on single donors with incorporation of molecular oxygen (active unit: PTGS2) (EC 1.13)
Where:
  EPA = all-cis-5,8,11,14,17-icosapentaenoate
  PGH3 = prostaglandin H3(1-)
  PTGS2 dimer = complex of heme b, 2 PTGS2
PMID: 23734181, 11786541, 6578214, 12391014, 17519235, 20436486
Next: step 2

Step 2: PGH3 spontaneously dehydrates to PGJ3
It is proposed that EPA-derived prostaglandin H3 (PGH3) undergoes nonenzymatic dehydration to form prostaglandin J3 (PGJ3) (Fitzpatrick et al. 1983, Shibata et al. 2002). EPA supplementation to mice resulted in enhanced endogenous production of 15-deoxy-PGJ3 (15d-PGJ3), the final deoxy-product of EPA (Lefils-Lacourtablaise et al. 2013).
Reaction: PGH3 → PGJ3 + H2O
Compartment: cytosol
Where:
  PGJ3 = prostaglandin J3(1-)
PMID: 23734181, 11786541, 6578214
Next: step 3

Step 3: PGJ3 isomerises to δ12-PGJ3
It is proposed that prostaglandin J3 (PGJ3) isomerises to prostaglandin δ12-PGJ3 (δ12-PGJ3) (Fitzpatrick et al. 1983, Shibata et al. 2002). EPA supplementation to mice resulted in enhanced endogenous production of δ12-PGJ3, which was found to possess chemoprotective activity against myleoid leukemia, ablating leukemia stem cells in mice (Hegde et al. 2011, Finch et al. 2015).
Reaction: PGJ3 → δ12-PGJ3
Compartment: cytosol
Where:
  δ12-PGJ3 = Delta(12)-prostaglandin J3(1-)
PMID: 26290393, 11786541, 6578214, 21967980
Next: step 4

Step 4: δ12-PGJ3 spontaneously dehydrates to 15d-PGJ3
It is proposed that δ12-prostaglandin-J3 ( δ12-PGJ3) undergoes a second dehydration to form 15-deoxy-prostaglandin J3 (15d-PGJ3) (Fitzpatrick et al. 1983, Shibata et al. 2002). Oxo-fatty acids, like 15d-PGJ3, can covalently bind and activate the peroxisome proliferator-activated receptor γ (PPARγ) and inhibit pro-inflammatory cytokine and nitric oxide production (Groeger et al. 2010, Waku et al. 2009, Shibata et al. 2002, Lefils-Lacourtablaise et al. 2013). In mice, oxo-prostaglandins such as 15d-PGJ3 may have a chemopreventative effect in myeloid leukemia (Finch et al. 2015, Hegde et al. 2011).
Reaction: δ12-PGJ3 → 15d-PGJ3 + H2O
Compartment: cytosol
Where:
  15d-PGJ3 = 15-deoxy-Delta(12,14)-prostaglandin J3(1-)
PMID: 23734181, 26290393, 11786541, 6578214, 19101554, 24736647, 21967980
Next: step 7

Step 5: ALOX5 oxidises EPA to 5-HEPE
In human neutrophils, 5-lipoxygenase (ALOX5) can mediate the lipoxygenation of eicosapentaenoic acid (EPA) to 5-hydroxy-eicosapentaenoic acid (5-HEPE) (Cipollina et al. 2014, Powell et al. 1995). Neutrophils treated with an ALOX5 inhibitor completely suppressed the formation of 5-oxo-EPA and its hydroxy precursor 5-HEPE, demonstrating that ALOX5 mediates the first step in 5-oxo-EPA biosynthesis (Cipollina et al. 2014).
Reaction: EPA + O2 → 5-HEPE
Compartment: cytosol
Catalyst: ALOX5(1-674), oxidoreductase activity, acting on single donors with incorporation of molecular oxygen (EC 1.13)
PMID: 8847485, 24736647
Next: step 6

Step 6: 5-HEDH dehydrogenates 5-HEPE to 5-oxo-EPA
In neutrophils, 5-hydroxyeicosanoid dehydrogenase (5-HEDH) activity is localised in the microsomal fraction and requires NADP+ as a cofactor to oxidise 5-hydroxy-eicosapentaenoic acid (5-HEPE) to 5-oxo-eicosapentaenoic acid (5-oxo-EPA) (Powell et al. 1995, Patel et al. 2009). Although 5-HEDH activity has been found in a wide range of intact cells and in crude microsome preparations, the enzyme has not yet been purified, its structure is unknown, and the gene that encodes it remains to be identified. Dietary EPA supplementation significantly increases the formation of 5-oxo-EPA that transduces anti-inflammatory actions rather than suppressing production of pro-inflammatory AA metabolites (Cipollina et al. 2014).
Reaction: 5-HEPE + NADP+ → NADPH + 5-oxo-EPA + H+
Compartment: cytosol
Catalyst: 5-hydroxyeicosanoid dehydrogenase [endoplasmic reticulum membrane], oxidoreductase activity, acting on the CH-OH group of donors, NAD or NADP as acceptor (EC 1.1.1)
Where:
  5-oxo-EPA = (6E,8Z,11Z,14Z,17Z)-5-oxoicosapentaenoate
PMID: 8847485, 19164464, 24736647
Next: step 7

Step 7: 5-oxo-EPA, 15d-PGJ3 translocate from cytosol to extracellular region
To produce their pro-resolving effects, 5-oxo-EPA and 15d-PGJ3 are released into the exudate of local inflammation sites (Cipollina 2015). The mechanism of translocation is unknown.
Reaction: 15d-PGJ3 [cytosol] + 5-oxo-EPA [cytosol] → 5-oxo-EPA [extracellular region] + 15d-PGJ3 [extracellular region]
Catalyst: transporter [plasma membrane], prostaglandin transmembrane transporter activity
PMID: 26339618

Step 8: Ac-PTGS2 dimer oxidises DPAn-3 to 17-HDPAn-3
Normally, cyclooxygenases (COX) carry out stereospecific oxygenation of arachidonic acid to generate prostaglandins.Inflammation results in activated macrophages in which, when treated with aspirin (acetylsalicylic acid, ASA), dimeric cyclooxygenase 2 (COX2, PTGS2 dimer) can be acetylated. ASA covalently modifies PTGS2 by acetylating a serine residue at position 530 within the cyclooxygenase active site (Lucido et al. 2016). Ac-PTGS2 dimer changes the oxygenation stereospecificity towards its substrates, perhaps by steric shielding effects (Tosco 2013), producing a shift in lipid mediator production. Ac-PTGS2 dimer is able to incorporate molecular oxygen into ω-3 fatty acid docosapentaenoic acid (DPAn-3) to form 17-hydroxy-docosapentaenoic acid (17-HDPAn-3) (Serhan et al. 2002, Groeger et al. 2010).
Reaction: DPAn-3 + O2 → 17-HDPAn-3
Compartment: cytosol
Catalyst: Ac-PTGS2 dimer [endoplasmic reticulum membrane], oxidoreductase activity, acting on single donors with incorporation of molecular oxygen (active unit: Ac-PTGS2) (EC 1.13)
Where:
  DPAn-3 = (7Z,10Z,13Z,16Z,19Z)-docosapentaenoate
  17-HDPAn-3 = (7Z,10Z,13Z,15E,19Z)-17-hydroperoxydocosapentaenoate
  Ac-PTGS2 dimer = complex of Ac-PTGS2, heme b, PTGS2
  Ac-PTGS2: with O-acetyl-L-serine at 516
PMID: 23786234, 12391014, 26859324, 20436486
Next: step 9

Step 9: Dehydrogenase dehydrogenates 17-HDPAn-3 to 17-oxo-DPAn-3
In activated macrophages, an unknown dehdyrogenase abstracts hydrogen from 17-hydroxy-docosapentaenoic acid (17-HDPAn-3) to form the electrophilic oxo (EFOX) derivative 17-oxo-DPAn-3 (Groeger et al. 2010). Potential candidates are cellular dehydrogenases such as 3α-hydroxysteroid dehydrogenases (3α-HSDs), which can convert 13- and 17-HDHA into corresponding EFOXs in the presence of NAD(P)+ in vitro(supplementary data, Groeger et al. 2010) or 5- and 15-hydroxyeicosanoid dehydrogenases (5- and 15-HEDH, Wendell et al. 2015), which convert LOX products to 5-and 15-oxoETE (Erlemann et al. 2007). 17-oxo-DPAn-3 can act as a peroxisome proliferator-activated receptor-γ (PPARγ) agonist and inhibit pro-inflammatory cytokine and nitric oxide production, confirming its anti-inflammatory actions (Groeger et al. 2010).
Reaction: 17-HDPAn-3 + NADP+ → NADPH + 17-EFOX-D5
Compartment: cytosol
Catalyst: Dehydrogenase, alcohol dehydrogenase (NADP+) activity (EC 1.1.1.2)
Where:
  17-EFOX-D5 = (7Z,10Z,13Z,15E,19Z)-17-oxodocosapentaenoate
PMID: 25586183, 17166093, 20436486
Next: step 20

Step 10: Ac-PTGS2 dimer oxidises DHA to 17-HDHA (macrophages)
Normally, cyclooxygenases (COX) carry out stereospecific oxygenation of arachidonic acid to generate prostaglandins. When treated with aspirin (acetylsalicylic acid, ASA), dimeric cyclooxygenase 2 (COX2, PTGS2 dimer) can be acetylated. ASA covalently modifies PTGS2 by acetylating a serine residue at position 530 within the cyclooxygenase active site (Lucido et al. 2016). Acetylated PTGS2 dimer (Ac-PTGS2 dimer) changes the oxygenation stereospecificity towards its substrates, perhaps by steric shielding effects (Tosco 2013), producing a shift in lipid mediator production. Ac-PTGS2 dimer expressed in macrophages can be acetylated by ASA, which enables this form to mediate the biosynthesis of precursors of endogenous anti-inflammatory mediators. Ac-PTGS2 dimer is able to incorporate molecular oxygen into ω-3 fatty acid docosahexaenoic acid (DHA), to form 17-hydroxy-docosahexaenoic acid (17-HDHA) (Serhan et al. 2002, Groeger et al. 2010).
Reaction: O2 + DHA → 17-HDHA
Compartment: cytosol
Catalyst: Ac-PTGS2 dimer [endoplasmic reticulum membrane], oxidoreductase activity, acting on single donors with incorporation of molecular oxygen (active unit: Ac-PTGS2) (EC 1.13)
Where:
  DHA = (4Z,7Z,10Z,13Z,16Z,19Z)-docosahexaenoate
  17-HDHA = (4Z,7Z,10Z,13Z,15E,19Z)-17-hydroxydocosahexaenoate
PMID: 23786234, 12391014, 26859324, 20436486
Follows, from another pathway: ASA- acetylates PTGS2
Next: step 11

Step 11: Dehydrogenase dehydrogenates 17-HDHA to 17-oxo-DHA
When acetylated by aspirin, dimeric acetylated-cyclooxygenase 2 (Ac-PTGS2 dimer aka COX2) in macrophages is able to form 17-hydroxy-docosahexaenoic acid (17-HDHA). This intermediate is then dehydrogenated by an unknown dehydrogenase to form the electrophilic oxo (EFOX) product 17-oxo-docosahexaenoic acid (17-oxo-DHA) (Groeger et al. 2010). Potential candidate enzymes are cellular dehydrogenases such as 3α-hydroxysteroid dehydrogenases (3α-HSDs), which can convert 13- and 17-HDHA into corresponding EFOXs in the presence of NAD(P)+ in vitro(supplementary data, Groeger et al. 2010) or 5- and 15-hydroxyeicosanoid dehydrogenases (5- and 15-HEDH), which convert LOX products to 5-and 15-oxoETE (Erlemann et al. 2007, Wendell et al. 2015). Anti-inflammatory actions of 17-oxo-DHA include acting as a peroxisome proliferator-activated receptor-γ (PPARγ) agonist to inhibit pro-inflammatory cytokine and nitric oxide production (Groeger et al. 2010, Cipollina et al. 2016). 17-oxo-DHA was also found to be a strong inducer of the anti-oxidant response, promoting Nrf2 nuclear accumulation, leading to the expression of heme oxygenase 1 and more than doubling glutathione levels (Cipollina et al. 2014).
Reaction: 17-HDHA + NADP+ → 17-oxo-DHA + NADPH
Compartment: cytosol
Catalyst: Dehydrogenase, alcohol dehydrogenase (NADP+) activity (EC 1.1.1.2)
Where:
  17-oxo-DHA = (4Z,7Z,10Z,13Z,15E,19Z)-17-oxodocosahexaenoate
PMID: 25586183, 27883019, 17166093, 20436486, 24594225
Next: step 16

Step 12: PTGS2 dimer oxidises DHA to 13-HDHA
In the absence of aspirin, dimeric cyclooxygenase 2 (PTGS2 aka COX2) located on the ER membrane can mediate the oxidation of docosahexaenoic acid (DHA) to 13-hydroxy-docosahexaenoic acid (13-HDHA) in activated macrophages (Serhan et al. 2002, Groeger et al. 2010). PTGS2 is an inducible enzyme expressed at sites of inflammation, infection and cancer where it can generate prostanoids that drive disease pathogenesis. It is the therapeutic target for nonsteroidal antiinflammatory drugs (NSAIDs) such as aspirin. PTGS2 is also constitutively expressed in specific tissues, especially the kidney, gastrointestinal tract, brain and thymus. Constitutive PTGS2 expression is increasingly being recognised to play a major role in homeostatic function in those tissues and is therapeutically important because NSAIDs cause cardiovascular and renal side effects in otherwise healthy individuals (Kirkby et al. 2016).
Reaction: O2 + DHA + AH2 → 13-HDHA + A
Compartment: cytosol
Catalyst: PTGS2 dimer [endoplasmic reticulum membrane], oxidoreductase activity, acting on single donors with incorporation of molecular oxygen (active unit: PTGS2) (EC 1.13)
Where:
  AH2 = hydrogen donor
  13-HDHA = (4Z,7Z,10Z,14E,16Z,19Z)-13-hydroxydocosahexaenoate
  A = hydrogen acceptor
PMID: 26712011, 12391014, 20436486
Next: step 13

Step 13: Dehydrogenase dehydrogenates 13-HDHA to 13-oxo-DHA
In activated macrophages, an unknown dehdyrogenase abstracts hydrogen from 13-hydroxy-docosahexaenoic acid to form the electrophilic oxo-derivative (EFOX) 13-oxo-DHA (Groeger et al. 2010). Potential candidates are cellular dehydrogenases such as 3α-hydroxysteroid dehydrogenases (3α-HSDs), which can convert 13- and 17-HDHA into their corresponding oxo-derivatives in the presence of NAD(P)+ in vitro (supplementary data, Groeger et al. 2010) or 5- and 15-hydroxyeicosanoid dehydrogenases (5- and 15-HEDH), which convert LOX products to 5-and 15-oxoETE (Erlemann et al. 2007). EFOXs can act as peroxisome proliferator-activated receptor-γ (PPARγ) agonists and inhibit pro-inflammatory cytokine and nitric oxide production, confirming their anti-inflammatory actions (Groeger et al. 2010).
Reaction: 13-HDHA + NADP+ → NADPH + EFOX-D6
Compartment: cytosol
Catalyst: Dehydrogenase, alcohol dehydrogenase (NADP+) activity (EC 1.1.1.2)
Where:
  EFOX-D6 = (4Z,7Z,10Z,14E,16Z,19Z)-13-oxodocosahexaenoate
PMID: 17166093, 20436486
Next: step 16

Step 14: ALOX5 oxidises DHA to 7-HDHA
In human neutrophils, 5-lipoxygenase (ALOX5) can mediate the lipoxygenation of docosahexaenoic acid (DHA) to 7-hydroxy-docosahexaenoic acid (7-HDHA) (Cipollina et al. 2014). Neutrophils treated with an ALOX5 inhibitor completely suppressed the formation of 7-oxo-DHA and its hydroxy precursor 7-HDHA, demonstrating that ALOX5 mediates the first step in 5-oxo-DHA biosynthesis (Cipollina et al. 2014).
Reaction: O2 + DHA → 7-HDHA
Compartment: cytosol
Catalyst: ALOX5(1-674), oxidoreductase activity, acting on single donors with incorporation of molecular oxygen (EC 1.13)
Where:
  7-HDHA = (4Z,8E,10Z,13Z,16Z,19Z)-7-hydroxydocosahexaenoate
PMID: 24736647
Next: step 15

Step 15: 5-HEDH dehydrogenates 7-HDHA to 7-oxo-DHA
In neutrophils, 5 hydroxyeicosanoid dehydrogenase (5-HEDH) activity is localised in the microsomal fraction and requires NADP+ as a cofactor to oxidise 7-hydroxy docosahexaenoic acid (7-HDHA) to 7-oxo-docosahexaenoic acid (7-oxo-DHA) (Patel et al. 2009, Cipollina et al. 2014). Although 5-HEDH activity has been evaluated in a wide range of intact cells and in crude microsome preparations, it has not yet been purified and its structure and gene remain unknown. Dietary EPA supplementation significantly increases the formation of 7-oxo-DHA that transduces anti inflammatory actions rather than suppressing production of pro inflammatory AA metabolites (Cipollina et al. 2014).
Reaction: 7-HDHA + NADP+ → NADPH + 7-oxo-DHA + H+
Compartment: cytosol
Catalyst: 5-hydroxyeicosanoid dehydrogenase [endoplasmic reticulum membrane], oxidoreductase activity, acting on the CH-OH group of donors, NAD or NADP as acceptor (EC 1.1.1)
Where:
  7-oxo-DHA = (4Z,8E,10Z,13Z,16Z,19Z)-7-oxodocosahexaenoate
PMID: 19164464, 24736647
Next: step 16

Step 16: oxo-DHAs translocate from cytosol to extracellular region
To produce their pro-resolving effects, oxo-DHAs (7-, 13- and 17-oxo-DHA) are released into the exudate of local inflammation sites (Cipollina 2015). The mechanism of translocation is unknown.
Reaction: oxo-DHAs [cytosol] → oxo-DHAs [extracellular region]
Catalyst: transporter [plasma membrane], fatty acid transmembrane transporter activity
Where:
  oxo-DHAs = any of EFOX-D6, 17-oxo-DHA, 7-oxo-DHA
PMID: 26339618

Step 17: ALOX5 oxidises DPAn-3 to 7-HDPAn-3
In human neutrophils, 5-lipoxygenase (ALOX5) can mediate the lipoxygenation of ω-3 docosapentaenoic acid (DPAn-3) to 7-hydroxy-ω-3-docosapentaenoic acid (7-HDPAn-3) (Cipollina et al. 2014). Neutrophils treated with an ALOX5 inhibitor completely suppressed the formation of 7-oxo-DPAn-3 and its hydroxy precursor 7-HDPAn-3, demonstrating that ALOX5 mediates the first step in 7-oxo-DPAn-3 biosynthesis (Cipollina et al. 2014).
Reaction: DPAn-3 + O2 → 7-HDPAn-3
Compartment: cytosol
Catalyst: ALOX5(1-674), oxidoreductase activity, acting on single donors with incorporation of molecular oxygen (EC 1.13)
Where:
  7-HDPAn-3 = (8E,10Z,13Z,16Z,19Z)-7-hydroxydocosapentaenoate
PMID: 24736647
Next: step 18

Step 18: 5-HEDH dehydrogenates 7-HDPAn-3 to 7-oxo-DPAn-3
In neutrophils, 5-hydroxyeicosanoid dehydrogenase (5-HEDH) activity is localised in the microsomal fraction and requires NADP+ as a cofactor to oxidise 7-hydroxy-ω-3-docosapentaenoic acid (7-HDPAn-3) to 7-oxo-ω-3-docosapentaenoic acid (7-oxo-DPAn-3) (Patel et al. 2009, Cipollina et al. 2014). Although 5-HEDH activity has been found in a wide range of intact cells and in crude microsome preparations, the enzyme has not yet been purified, its structure is unknown, and the gene that encodes it remains to be identified. Dietary EPA supplementation significantly increases the formation of 7-oxo-DPAn-3 that transduces anti-inflammatory actions rather than suppressing production of pro-inflammatory AA metabolites (Cipollina et al. 2014).
Reaction: 7-HDPAn-3 + NADP+ → 7-oxo-DPAn-3 + NADPH + H+
Compartment: cytosol
Catalyst: 5-hydroxyeicosanoid dehydrogenase [endoplasmic reticulum membrane], oxidoreductase activity, acting on the CH-OH group of donors, NAD or NADP as acceptor (EC 1.1.1)
Where:
  7-oxo-DPAn-3 = (8E,10Z,13Z,16Z,19Z)-7-oxodocosapentaenoate
PMID: 19164464, 24736647
Next: step 20

Step 19: Dehydrogenase dehydrogenates 13(R)-HDPAn-3 to 13-oxo-DPAn-3
In activated macrophages, an unknown dehdyrogenase abstracts hydrogen from 13-hydroxy-docosapentaenoic acid (13(R)-HDPAn-3) to form the electrophilic oxo (EFOX)derivative 13-oxo-DPAn-3 (Groeger et al. 2010). Potential candidates are cellular dehydrogenases such as 3α-hydroxysteroid dehydrogenases (3α-HSDs), which can convert 13- and 17-HDHA into corresponding EFOXs in the presence of NAD(P)+ in vitro (supplementary data, Groeger et al. 2010) or 5- and 15-hydroxyeicosanoid dehydrogenases (5- and 15-HEDH), which convert LOX products to 5-and 15-oxoETE (Erlemann et al. 2007). EFOXs can act as peroxisome proliferator-activated receptor-γ (PPARγ) agonists and inhibit pro-inflammatory cytokine and nitric oxide production, confirming their anti-inflammatory actions (Groeger et al. 2010).
Reaction: 13(R)-HDPAn-3 + NADP+ → NADPH + EFOX-D5
Compartment: cytosol
Catalyst: Dehydrogenase, alcohol dehydrogenase (NADP+) activity (EC 1.1.1.2)
Where:
  13(R)-HDPAn-3 = (7Z,10Z,13R,14E,16Z,19Z)-13-hydroxydocosapentaenoate
  EFOX-D5 = (7Z,10Z,14E,16Z,19Z)-13-oxodocosapentaenoate
PMID: 17166093, 20436486
Follows, from another pathway: PTGS2 dimer oxidises DPAn-3 to 13(R)-HDPAn-3
Next: step 20

Step 20: oxo-DPAn-3s translocate from cytosol to extracellular region
To produce their pro-resolving effects, oxo-DPAn-3s (7-, 13- and 17-oxo-DPAn-3) are released into the exudate of local inflammation sites (Cipollina 2015). The mechanism of translocation is unknown.
Reaction: oxo-DPAn-3s [cytosol] → oxo-DPAn-3s [extracellular region]
Catalyst: transporter [plasma membrane], fatty acid transmembrane transporter activity
Where:
  oxo-DPAn-3s = any of EFOX-D5, 17-EFOX-D5, 7-oxo-DPAn-3
PMID: 26339618

Participating genes (2): ALOX5, PTGS2

Name of the pathway: Biosynthesis of electrophilic ω-3 PUFA oxo-derivatives
Reactome R-HSA-9027604; GO: long-chain fatty acid biosynthetic process (GO:0042759)

Part of: Biosynthesis of specialized proresolving mediators (SPMs)

Electrophilic oxo-derivatives of ω-3 polyunsaturated fatty acids (ω-3 PUFAs) are generated in macrophages and neutrophils in response to inflammation and oxidative stress to promote the resolution of inflammation. Being electrophilic, these derivatives reversibly bind to nucleophilic residues on target proteins (thiolates of cysteines and amino groups of histidine and lysine), triggering the activation of cytoprotective pathways. These include the Nrf2 antioxidant response, the heat shock response and the peroxisome proliferator activated receptor γ (PPARγ) and suppressing the NF-κB proinflammatory pathway (Cipollina 2015). Thus, these electrophilic derivatives transduce anti-inflammatory actions rather than suppress the production of pro-inflammatory arachidonic acid metabolites. An oxo-derivative of EPA has been shown to ablate leukemia stem cells in mice, which may represent a novel chemoprotective action for some oxo-derivatives (Hegde et al. 2011, Finch et al. 2015). In humans, dietary supplementation with ω-3 PUFAs has been reported to increase the formation of oxo-derivatives (Yates et al. 2014). The enzymes cyclooxygenases (COX), lipoxygenases (LOs) and cytochromes P450s, acting alone or in concerted transcellular biosynthesis, initially form epoxy or hydroxy intermediates of ω-3 PUFAs docosahexaenoic acid (DHA), docosapentaenoic acid (DPAn-3) and eicosapentaenoic acid (EPA) before these are further oxidised to electrophilic α,β-unsaturated keto-derivatives by cellular dehydrogenases.
PMID: 26290393, 26339618, 24201219, 21967980